PTGS2: innate immunity interactions
Curated in InnateDB. Organism: Homo sapiens.

BAG1 interacts with PTGS2 (physical association; PTGS2 dna). chromatin immunoprecipitation assay, epithelial cell, colorectal cancer cell line, PMID 21963853
BAX interacts with PTGS2 (physical association; PTGS2 dna, BAX dna). chromatin immunoprecipitation assay, epithelial cell, ovary adenocarcinoma cell line, PMID 21187340
CEBPB interacts with PTGS2 (physical association; PTGS2 dna). unspecified method, PMID 7559624; chromatin immunoprecipitation assay, epithelial cell, carcinoma cell line, PMID 18820298
COPS3 interacts with PTGS2 (physical association). anti tag coimmunoprecipitation, epithelial cell, cervical cancer cell line, PMID 17429597; affinity chromatography technology, PMID 17429597; coimmunoprecipitation, epithelial cell, cervical cancer cell line, PMID 17429597
CREB1 interacts with PTGS2 (physical association; PTGS2 dna). unspecified method, PMID 18648741; chromatin immunoprecipitation assays, pancreatic cancer cell line, PMID 16319525
CUL1 interacts with PTGS2 (physical association). anti tag coimmunoprecipitation, epithelial cell, cervical cancer cell line, PMID 17429597; affinity chromatography technology, PMID 17429597; coimmunoprecipitation, epithelial cell, cervical cancer cell line, PMID 17429597
Complex of 3 interactors (physical association). anti bait coimmunoprecipitation, epithelial cell, embryonic kidney cell line, PMID 18029351
Complex of 3 interactors (physical association; PTGS2 dna). chromatin immunoprecipitation assay, epithelial cell, carcinoma cell line, PMID 18820298
Complex of 3 interactors (physical association; PTGS2 dna). chromatin immunoprecipitation assay, epithelial cell, colorectal cancer cell line, PMID 21963853
ELAVL1 interacts with PTGS2 (physical association; PTGS2 rna). nucleic acid uv cross-linking assay, epithelial cell, colonic adenocarcinoma cell line, PMID 11733561; coimmunoprecipitation, fibroblast, lung cell line, PMID 19289500
ELAVL1 interacts with PTGS2 (transcriptional regulation; PTGS2 rna). coimmunoprecipitation, epithelial cell, ovary adenocarcinoma cell line, PMID 18362203
EP300 interacts with PTGS2 (physical association; PTGS2 dna). chromatin immunoprecipitation assay, epithelial cell, carcinoma cell line, PMID 16397300
FOS interacts with PTGS2 (physical association; PTGS2 dna, FOS dna). unspecified method, PMID 11901151; affinity chromatography technology, epithelial cell, embryonic kidney cell line, PMID 20042607
HDAC1 interacts with PTGS2 (physical association; PTGS2 dna). chromatin immunoprecipitation assay, epithelial cell, carcinoma cell line, PMID 18820298
HDAC4 interacts with PTGS2 (physical association; PTGS2 dna). chromatin immunoprecipitation assay, epithelial cell, carcinoma cell line, PMID 18820298
JUN interacts with PTGS2 (physical association; PTGS2 dna). affinity chromatography technology, epithelial cell, embryonic kidney cell line, PMID 20042607
JUN interacts with PTGS2 (transcriptional regulation; PTGS2 dna). chromatin immunoprecipitation assay, epithelial cell, urinary bladder cancer cell line, PMID 21790943
NFKB1 interacts with PTGS2 (physical association; PTGS2 dna). electrophoretic mobility supershift assay, astrocyte, brain, PMID 11971025; chromatin immunoprecipitation assay, epithelial cell, colorectal cancer cell line, PMID 21963853
PSMD1 interacts with PTGS2 (physical association). anti tag coimmunoprecipitation, epithelial cell, cervical cancer cell line, PMID 17429597; affinity chromatography technology, PMID 17429597; coimmunoprecipitation, epithelial cell, cervical cancer cell line, PMID 17429597
PTGS2 interacts with CEBPD (physical association; PTGS2 dna). chromatin immunoprecipitation assay, epithelial cell, carcinoma cell line, PMID 18820298; chromatin immunoprecipitation assay, epithelial cell, carcinoma cell line, PMID 16397300; chromatin immunoprecipitation assay, keratinocyte, breast, PMID 21072181
PTGS2 interacts with COPS5 (physical association). anti tag coimmunoprecipitation, epithelial cell, cervical cancer cell line, PMID 17429597; affinity chromatography technology, PMID 17429597; coimmunoprecipitation, epithelial cell, colorectal adenocarcinoma cell line, PMID 17429597
PTGS2 interacts with EP300 (physical association; PTGS2 dna). anti bait coimmunoprecipitation, epithelial cell, ovary adenocarcinoma cell line, PMID 21187340; affinity chromatography technology, PMID 16928824; affinity chromatography technology, PMID 21187340
RAD21 interacts with PTGS2 (physical association). two hybrid, PMID 22145905
RELA interacts with PTGS2 (physical association; PTGS2 dna). electrophoretic mobility supershift assay, astrocyte, brain, PMID 11971025
RELA interacts with PTGS2 (transcriptional regulation; PTGS2 dna). chromatin immunoprecipitation assay, epithelial cell, urinary bladder cancer cell line, PMID 21790943
SUMO1 interacts with PTGS2 (physical association; PTGS2 dna). anti bait coimmunoprecipitation, epithelial cell, ovary adenocarcinoma cell line, PMID 21187340; affinity chromatography technology, PMID 21187340
SUMO1 interacts with PTGS2 (physical association; PTGS2 dna). chromatin immunoprecipitation assay, epithelial cell, carcinoma cell line, PMID 18820298; chromatin immunoprecipitation assay, epithelial cell, carcinoma cell line, PMID 16397300
TP53 interacts with PTGS2 (physical association; PTGS2 dna). affinity chromatography technology, PMID 11687965; anti bait coimmunoprecipitation, epithelial cell, ovary adenocarcinoma cell line, PMID 21187340; coimmunoprecipitation, epithelial cell, lung adenocarcinoma cell line, PMID 15608668; coimmunoprecipitation, medulloblastoma cell line, PMID 11687965; affinity chromatography technology, PMID 16928824; affinity chromatography technology, PMID 21187340
TP53I3 interacts with PTGS2 (physical association; PTGS2 dna, TP53I3 dna). chromatin immunoprecipitation assay, epithelial cell, ovary adenocarcinoma cell line, PMID 21187340